Ortholog: CST complex subunit STN1
KEGG ortholog K23312
Symbol: STN1

## Diseases
* Cerebroretinal microangiopathy with calcifications and cysts (H02251)

## Functional classification
* KEGG Orthology (KO) > Brite Hierarchies > Protein families: genetic information processing > DNA replication proteins
* DNA replication proteins > Eukaryotic type > DNA Replication Termination Factors > Telomere proteins > CST complex (animals)

## Genes in model organisms
* Homo sapiens (human): STN1
* Mus musculus (house mouse): Stn1
* Arabidopsis thaliana (thale cress): STN1
* Rattus norvegicus (rat): Stn1
* Danio rerio (zebrafish): stn1
* Oryza sativa japonica (Japanese rice): 4332917

## Cross-references
* GO: 0042162

## References
* Wan M et al. OB fold-containing protein 1 (OBFC1), a human homolog of yeast Stn1, associates with TPP1 and is implicated in telomere length regulation. J Biol Chem 284:26725-31 (2009) doi:10.1074/jbc.M109.021105
